Amyotrophic lateral sclerosis (ALS)
Bos taurus pathway, WikiPathways WP3243
This pathway was inferred from Homo sapiens pathway WP2447_96316] with a 93.0% conversion rate.
Classified as: disease pathway

Amyotrophic lateral sclerosis (ALS) is a progressive, lethal, degenerative disorder of motor neurons. The hallmark of this disease is the selective death of motor neurons in the brain and spinal cord, leading to paralysis of voluntary muscles. Mutant superoxide dismutase 1 (SOD1), as seen in some familial ALS (FALS) cases, is unstable, forming aggregates in the motor neuron cytoplasm, axoplasm and mitochondria. Within mitochondria, mutant SOD1 may interfere with the anti-apoptotic function of Bcl-2, affect mitochondrial import by interfering with the translocation machinery (TOM/TIM), and generate toxic free radicals (ROS). Reactive oxygen species (ROS), produced within mitochondria, inhibit the function of EAAT2, the main glial glutamate transporter protein, responsible for most of the reuptake of synaptically released glutamate. Glutamate excess increases intracellular calcium, which enhances oxidative stress and mitochondrial damage. Mutant SOD1 can also trigger oxidative reactions , which can then cause damage through the formation of hydroxyl radicals or via nitration of tyrosine residues on proteins. Nitration may target neurofilament proteins, affecting axonal transport. Collectively, these mechanisms are predicted to disturb cellular homeostasis, ultimately triggering motor neuron death.

Steps of the pathway (the order is not curated; it follows the arrows of the diagram):
1. APAF1 [motor neuron] -> CASP9 [motor neuron]
2. CASP9 [motor neuron] -> CASP3 [motor neuron]
3. CASP3 [motor neuron] -> Neuron death [motor neuron] (dashed line)
4. NO [astrocyte] -> NO (dashed line; Translocation)
5. NO -> NO [motor neuron] (dashed line; Translocation)
6. NO [motor neuron] => ONOO- [motor neuron] (also taking part, side not shown in the drawing: O2- [motor neuron])
7. ONOO- [motor neuron] is linked to Reactive Oxygen Species (ROS) [motor neuron]
8. ONOO- [motor neuron] -> NEFM [motor neuron] (with SOD1 [motor neuron])
9. NEFM [motor neuron] -> Aggregates [motor neuron] (dashed line)
10. Aggregates [motor neuron] -> Impairment of axonal transport [motor neuron] (dashed line)
11. Impairment of axonal transport [motor neuron] -> Neuron death [motor neuron] (dashed line)
12. CASP1 [motor neuron] -> BID [motor neuron]
13. BID [motor neuron] -> tBid [mitochondria]
14. tBid [mitochondria] -> CST3 [motor neuron] (promoted by BAX [mitochondria]; inhibited by BCL2 [mitochondria]; dashed line)
15. CST3 [motor neuron] -> CASP9 [motor neuron]
16. SOD1 [motor neuron] -> Reactive Oxygen Species (ROS) [motor neuron]
17. SOD1 [motor neuron] -> Aggregates [motor neuron]
18. SOD1 [motor neuron] -| DERL1 [endoplasmic reticulum (er)]
19. Reactive Oxygen Species (ROS) [motor neuron] => DNA damage [motor neuron] (dashed line)
20. Reactive Oxygen Species (ROS) [motor neuron] -| PPP3CA:PPP3CB:PPP3CC complex (inhibited by SOD1 [motor neuron])
21. Reactive Oxygen Species (ROS) [motor neuron] -| SLC1A2 [astrocyte]
22. DNA damage [motor neuron] => TP53 [motor neuron]
23. TP53 [motor neuron] -> Neuron death [motor neuron] (dashed line)
24. Aggregates [motor neuron] -| BCL2 [mitochondria]
25. Aggregates [motor neuron] -> Disturbance of mitochondrial respiration [mitochondria] (dashed line)
26. Aggregates [motor neuron] -| TOMM40 [mitochondria]
27. Aggregates [motor neuron] -| [Proteasome] [motor neuron]
28. Disturbance of mitochondrial respiration [mitochondria] -> ATP depletion Fall in mitochondrial membrane potential [mitochondria] (dashed line)
29. ATP depletion Fall in mitochondrial membrane potential [mitochondria] -> Low Ca²⁺ buffering capacity [mitochondria] (dashed line)
30. ATP depletion Fall in mitochondrial membrane potential [mitochondria] -> Neuron death [motor neuron] (dashed line)
31. [Proteasome] [motor neuron] -> Ubiquitin proteosome dysfunction [motor neuron] (dashed line)
32. Ubiquitin proteosome dysfunction [motor neuron] -> Neuron death [motor neuron] (dashed line)
33. DERL1 [endoplasmic reticulum (er)] => Accumulation of misfolded proteins [endoplasmic reticulum (er)] (dashed line)
34. Accumulation of misfolded proteins [endoplasmic reticulum (er)] => ER stress [endoplasmic reticulum (er)] (dashed line)
35. ER stress [endoplasmic reticulum (er)] -> CASP12 [endoplasmic reticulum (er)] (dashed line)
36. ER stress [endoplasmic reticulum (er)] -> MAP3K5 [endoplasmic reticulum (er)] (dashed line)
37. CASP12 [endoplasmic reticulum (er)] -> Neuron death [motor neuron] (dashed line)
38. MAP3K5 [endoplasmic reticulum (er)] -> Neuron death [motor neuron] (dashed line)
39. Low Ca²⁺ buffering capacity (Ca²⁺) -> Ca²⁺ [motor neuron] (dashed line)
40. Ca²⁺ [motor neuron] -> Increased ROS [mitochondria] (dashed line)
41. Ca²⁺ [motor neuron] -> Ca²⁺ [endoplasmic reticulum (er)] (dashed line)
42. Ca²⁺ [motor neuron] -> NOS1 [motor neuron] (dashed line)
43. Increased ROS [mitochondria] -> Reactive Oxygen Species (ROS) [motor neuron] (dashed line)
44. Ca²⁺ [endoplasmic reticulum (er)] -> Increased ROS [mitochondria] (dashed line)
45. L-Glutamic acid [presynaptic neuron] => L-Glutamic acid (dashed line)
46. L-Glutamic acid -> L-Glutamic acid [astrocyte] (with SLC1A2 [astrocyte])
47. L-Glutamic acid -> Ca²⁺ [motor neuron] (with GRIA1)
48. TNF [microglial cell] -> TNF (dashed line)
49. TNF -> DAXX [motor neuron] (with TNFRSF1A)
50. DAXX [motor neuron] -> MAP3K5 [motor neuron]
51. MAP3K5 [motor neuron] is linked to MAPK14 [motor neuron] (with MAP2K6:MAP2K2 complex)
52. MAPK14 [motor neuron] -> DNA [nucleus] (dashed line)
53. MAPK14 [motor neuron] -> NEFL [motor neuron]
54. DNA [nucleus] -> NOS1 [motor neuron]
55. L-Arginine [motor neuron] => NO [motor neuron] (catalysed by NOS1 [motor neuron])
56. NO [microglial cell] -> NO (dashed line)
57. NO -> NO [motor neuron] (dashed line)
58. NEFH [motor neuron] is linked to PRPH [motor neuron]
59. Mitochondria [motor neuron] -> O2- [motor neuron] (dashed line)
60. O2- [motor neuron] is linked to Reactive Oxygen Species (ROS) [motor neuron]
61. O2- [motor neuron] -> H₂O₂ [motor neuron] (with SOD1 [motor neuron])
62. H₂O₂ [motor neuron] -> OH [motor neuron] (with SOD1 [motor neuron])
63. H₂O₂ [motor neuron] -> H₂O [motor neuron] (catalysed by GPX1 [motor neuron])
64. OH [motor neuron] is linked to Reactive Oxygen Species (ROS) [motor neuron]
65. OH [motor neuron] -> NEFM [motor neuron]
66. ALS2 [motor neuron] -> RAB5A [motor neuron]
67. ALS2 [motor neuron] is linked to RAC1 [motor neuron]
68. RAB5A [motor neuron] -> Abnormal Rab5 dependent endycytosis? [motor neuron] (dashed line)
69. Cu [motor neuron] -> SOD1 [motor neuron] (with CCS [motor neuron])

Also drawn, without a connecting line: BAD [motor neuron]; BCL2L1 [mitochondria]; CAT [motor neuron]

Gene products (37): PPP3CA, MAPK14, NOS1, CST3, PPP3CB, RAB5A, MAP2K6, NEFH, ALS2, TNF, NEFM, CAT, MAP2K2, RAC1, PPP3CC, CCS, GPX1, DAXX, MAP3K5, NEFL, PRPH, SLC1A2, TP53, APAF1, CASP3, CASP9, DERL1, CASP1, BID, SOD1, TOMM40, BCL2, BCL2L1, BAX, BAD, TNFRSF1A, GRIA1

Small molecules: H₂O₂, Cu, NO, H₂O, Reactive Oxygen Species (ROS), OH, O2-, Ca²⁺, L-Arginine, ONOO-, L-Glutamic acid

Linked pathways: p53 Signaling Pathway; Apoptosis; synaptic transmission, glutamatergic; Proteasome; MAPK Signaling Pathway
Diagram labels: Activation; Reduced expression; Increased expression; Astrocyte; Mitochondrial dysfunction; Mitochondria; Increase in cytosolic Ca²⁺; Motor neuron; Endoplasmic reticulum (ER); Presynaptic neuron; Elevated glutamate levels; Microglial cell; Neurofilament damage
References:
- Flomen R et al. (2011) Increased RNA editing in EAAT2 pre-mRNA from amyotrophic lateral sclerosis patients: involvement of a cryptic polyadenylation site. Neurosci Lett. PMID 21569822